# TFAP2C (transcription factor AP-2 gamma)

Organism: Homo sapiens
Source: OmniPath curated transcription factor targets

Targets, with the resources that list them (319):
- SLC13A3: DoRothEA, ENCODE-distal, HOCOMOCO, PAZAR
- MGAT5B: DoRothEA, ENCODE-proximal, HOCOMOCO, PAZAR
- TBC1D17: ENCODE-proximal
- TLR6: ENCODE-distal
- ID1: DoRothEA, ENCODE-proximal, PAZAR
- TFRC: DoRothEA, ENCODE-proximal, PAZAR
- AMOTL2: DoRothEA, ENCODE-proximal, HOCOMOCO, PAZAR
- RSRP1 (arginine and serine rich protein 1): DoRothEA, ENCODE-proximal, PAZAR
- PDE4DIP (phosphodiesterase 4D interacting protein): DoRothEA, ENCODE-proximal, HOCOMOCO, PAZAR
- FBXO31: DoRothEA, ENCODE-proximal, PAZAR
- HIGD2B: DoRothEA, ENCODE-proximal, PAZAR
- TRMT1L: DoRothEA, ENCODE-proximal, PAZAR
- TPK1: DoRothEA, ENCODE-proximal, PAZAR
- RRAS2: DoRothEA, ENCODE-distal, PAZAR
- SLC50A1: DoRothEA, ENCODE-proximal, PAZAR
- CCL22 (C-C motif chemokine ligand 22): ENCODE-distal
- MUC1: DoRothEA, ENCODE-proximal, PAZAR
- TRIB1: DoRothEA, ENCODE-proximal, PAZAR
- SPDL1: ENCODE-distal
- CDC7: DoRothEA, ENCODE-proximal, PAZAR
- VAV2: DoRothEA, ENCODE-proximal, PAZAR, ReMap
- CLCF1: DoRothEA, ENCODE-proximal, PAZAR
- MAPK8IP3: DoRothEA, ENCODE-proximal, PAZAR
- BATF: DoRothEA, ENCODE-distal, PAZAR
- MASP2: DoRothEA, ENCODE-proximal, JASPAR, PAZAR
- OPTN: ENCODE-distal
- HPS6: DoRothEA, ENCODE-proximal, PAZAR
- CSTF3: DoRothEA, ENCODE-proximal, PAZAR
- MATCAP2: DoRothEA, ENCODE-proximal, PAZAR
- BTBD1 (BTB domain containing 1): DoRothEA, ENCODE-proximal, HOCOMOCO, JASPAR, PAZAR
- TNFSF14: ENCODE-distal
- PTRH1: ENCODE-proximal
- RHOBTB2: DoRothEA, ENCODE-proximal, HOCOMOCO, PAZAR
- MRPL34: DoRothEA, ENCODE-proximal, PAZAR
- HOMEZ: DoRothEA, ENCODE-proximal, PAZAR
- STRA6: ARACNe-GTEx, DoRothEA, ENCODE-proximal, PAZAR
- PTK6 (protein tyrosine kinase 6): DoRothEA, ENCODE-proximal, PAZAR
- TMEM156: ENCODE-distal
- ITGB1BP1: DoRothEA, ENCODE-distal, PAZAR
- HVCN1: ENCODE-distal
- SMIM14: DoRothEA, ENCODE-distal, PAZAR
- PLK3 (polo like kinase 3): DoRothEA, ENCODE-proximal, PAZAR
- ARRDC1-AS1 (ARRDC1 antisense RNA 1): DoRothEA, ENCODE-proximal, PAZAR
- ECM1: CollecTRI, DoRothEA, ExTRI, PAZAR, SIGNOR, TRRUST; PMID 17187826, 24023917
- MT2A: ENCODE-proximal
- RAD52: DoRothEA, ENCODE-proximal, PAZAR
- RESF1: DoRothEA, ENCODE-proximal, PAZAR
- ZBTB26: DoRothEA, ENCODE-proximal, PAZAR
- ZNF566: DoRothEA, ENCODE-proximal, PAZAR
- PHLDB2: DoRothEA, ENCODE-proximal, JASPAR, PAZAR
- CCNL1: DoRothEA, ENCODE-proximal, PAZAR
- ALDH3B1: DoRothEA, ENCODE-proximal, PAZAR
- LINC00479: DoRothEA, ENCODE-proximal, PAZAR
- MYO1G: ENCODE-distal
- TNFRSF10B: DoRothEA, ENCODE-proximal, PAZAR
- RIPOR3: DoRothEA, ENCODE-distal, PAZAR, ReMap
- EFNA1: DoRothEA, ENCODE-proximal, PAZAR
- MAP1LC3B: DoRothEA, ENCODE-proximal, PAZAR
- MCM2: ENCODE-proximal
- SORT1: DoRothEA, ENCODE-distal, PAZAR
- PPP1R3C: DoRothEA, ENCODE-proximal, PAZAR
- KRT8 (keratin 8): DoRothEA, ENCODE-proximal, PAZAR, ReMap
- TEDC1: DoRothEA, ENCODE-proximal, PAZAR
- RUSC1-AS1: ENCODE-proximal
- RPL12: DoRothEA, ENCODE-distal, PAZAR
- MKNK1: DoRothEA, ENCODE-proximal, PAZAR
- CXCR4: DoRothEA, ENCODE-distal, PAZAR
- DDX59: DoRothEA, ENCODE-proximal, PAZAR
- DHX35: DoRothEA, ENCODE-proximal, HOCOMOCO, PAZAR
- C16orf54: ENCODE-distal
- AGPAT2: DoRothEA, ENCODE-proximal, PAZAR
- SNX5: DoRothEA, ENCODE-proximal, PAZAR
- CRABP2: CollecTRI, DoRothEA, GEREDB, PAZAR, SIGNOR, TRRUST; PMID 17187826, 8660922
- DLK1: DoRothEA, ENCODE-distal, PAZAR
- ADGRE1: ENCODE-distal
- FHIP2A: DoRothEA, ENCODE-proximal, PAZAR
- SKAP1: DoRothEA, ENCODE-distal, PAZAR
- STAR (steroidogenic acute regulatory protein): ENCODE-distal
- DDB2: DoRothEA, ENCODE-proximal, PAZAR
- PDCD10: ENCODE-proximal
- OTUB1: DoRothEA, ENCODE-proximal, PAZAR
- SCN8A: DoRothEA, ENCODE-distal, PAZAR
- RIGI: DoRothEA, ENCODE-proximal, PAZAR
- SSH3: DoRothEA, ENCODE-proximal, JASPAR, PAZAR
- ARHGAP45: ENCODE-distal
- S100A13: DoRothEA, ENCODE-proximal, PAZAR
- RHOF: DoRothEA, ENCODE-proximal, PAZAR
- APH1A (aph-1A gamma-secretase subunit): ENCODE-distal
- TTC9C: ENCODE-proximal
- AUNIP: DoRothEA, ENCODE-proximal, PAZAR
- APEH: DoRothEA, ENCODE-proximal, PAZAR
- CSTA: CollecTRI, DoRothEA, DoRothEA-A, ExTRI, GEREDB, HTRI, HTRIdb, NTNU.Curated, RegNetwork, TRED, TRRUST; PMID 11095974
- KATNBL1: DoRothEA, ENCODE-proximal, PAZAR
- GTF2I: DoRothEA, ENCODE-distal, PAZAR
- GPR132: DoRothEA, ENCODE-distal, PAZAR
- DYNLT2B: DoRothEA, ENCODE-proximal, PAZAR
- KDM5B: DoRothEA, ENCODE-distal, PAZAR
- PIK3R5: ENCODE-distal
- GPRC5A: DoRothEA, ENCODE-proximal, HOCOMOCO, JASPAR, PAZAR
- MIDN: DoRothEA, ENCODE-proximal, PAZAR
- ERBB3: ARACNe-GTEx, CollecTRI, DoRothEA, ENCODE-distal, ExTRI, GEREDB, GOA, PAZAR; PMID 11278550, 11859873
- CD55: DoRothEA, ENCODE-proximal, PAZAR
- LCNL1: DoRothEA, ENCODE-proximal, JASPAR, PAZAR
- ANKMY2: ENCODE-proximal
- SPN: DoRothEA, ENCODE-distal, PAZAR
- NAPSA: ENCODE-distal
- TNFRSF13B (TNF receptor superfamily member 13B): DoRothEA, ENCODE-distal, PAZAR
- ENPP2: DoRothEA, ENCODE-distal, PAZAR
- MAGEC2: DoRothEA, ENCODE-distal, PAZAR
- TLR10: ENCODE-distal
- SLC29A2: DoRothEA, ENCODE-proximal, PAZAR
- PRMT1: DoRothEA, ENCODE-distal, PAZAR
- SEPTIN9 (septin 9): DoRothEA, ENCODE-proximal, JASPAR, PAZAR, ReMap
- ZKSCAN2: DoRothEA, ENCODE-distal, HOCOMOCO, PAZAR
- BZW2: DoRothEA, ENCODE-proximal, PAZAR
- PSCA: DoRothEA, ENCODE-proximal, PAZAR
- CELF1: DoRothEA, ENCODE-proximal, PAZAR
- TTC16: DoRothEA, ENCODE-proximal, PAZAR
- RPL32: ENCODE-distal
- BCL2 (BCL2 apoptosis regulator): DoRothEA, ENCODE-distal, PAZAR
- HLA-DPA1: ENCODE-distal
- MYO9A: DoRothEA, ENCODE-proximal, PAZAR
- TPRA1: DoRothEA, ENCODE-proximal, HOCOMOCO, PAZAR
- HOXA4: DoRothEA, ENCODE-distal, PAZAR
- PPP1R14B: DoRothEA, ENCODE-proximal, JASPAR, PAZAR
- PACSIN3: DoRothEA, ENCODE-proximal, PAZAR
- CLEC17A: ENCODE-distal
- HNRNPUL2: DoRothEA, ENCODE-proximal, PAZAR
- GPX1: CollecTRI, DoRothEA, ENCODE-proximal, ExTRI, TRRUST; PMID 22964634
- AKT1S1: DoRothEA, ENCODE-proximal, PAZAR
- PKM: DoRothEA, ENCODE-proximal, PAZAR
- THBS1: DoRothEA, ENCODE-distal, PAZAR
- CTSS: ENCODE-distal
- MYCBP2: DoRothEA, ENCODE-proximal, PAZAR
- CD53: ENCODE-distal
- ATPSCKMT: ENCODE-proximal
- HOXA3: ENCODE-distal
- IRF8: DoRothEA, ENCODE-distal, PAZAR
- IL2RG: ENCODE-distal
- ERBB2 (erb-b2 receptor tyrosine kinase 2): CollecTRI, DoRothEA, ExTRI, GEREDB, NTNU.Curated, PAZAR, TRRUST; PMID 10645007, 11485026, 18218085, 19906305, 20629094
- MAGEC1: ENCODE-distal
- SLC12A3 (solute carrier family 12 member 3): DoRothEA, ENCODE-proximal, PAZAR
- STX16: DoRothEA, ENCODE-proximal, JASPAR, PAZAR
- S100A6: DoRothEA, ENCODE-proximal, PAZAR
- LAPTM5: ENCODE-distal
- PYROXD2: DoRothEA, ENCODE-proximal, HOCOMOCO, JASPAR, PAZAR
- SENP8: DoRothEA, ENCODE-proximal, PAZAR
- CDCA7L (cell division cycle associated 7 like): DoRothEA, ENCODE-proximal, JASPAR, PAZAR
- EPHA3: DoRothEA, ENCODE-distal, PAZAR
- PBK: DoRothEA, ENCODE-proximal, HOCOMOCO, JASPAR, PAZAR
- KCNAB2: DoRothEA, ENCODE-proximal, PAZAR, ReMap
- IER2: DoRothEA, ENCODE-proximal, PAZAR
- MPC2: DoRothEA, ENCODE-proximal, PAZAR
- LETMD1: DoRothEA, ENCODE-proximal, PAZAR
- NUSAP1 (nucleolar and spindle associated protein 1): ENCODE-distal
- PTGES: DoRothEA, ENCODE-proximal, PAZAR
- PHLDA2 (pleckstrin homology like domain family A member 2): DoRothEA, ENCODE-proximal, PAZAR
- DNAJC30: ENCODE-distal
- NIBAN2: DoRothEA, ENCODE-proximal, PAZAR, ReMap
- ITGAL: DoRothEA, ENCODE-distal, PAZAR
- ZC3H10 (zinc finger CCCH-type containing 10): ENCODE-proximal
- RASGRP1: DoRothEA, ENCODE-distal, PAZAR
- ADGRE5: DoRothEA, ENCODE-proximal, PAZAR
- MAP4: DoRothEA, ENCODE-proximal, PAZAR
- EHMT1: DoRothEA, ENCODE-proximal, PAZAR, ReMap
- KIAA0319: DoRothEA, ENCODE-proximal, PAZAR
- FREM2: CollecTRI, DoRothEA, ENCODE-distal, IntAct, PAZAR; PMID 24835590
- COL5A1: DoRothEA, ENCODE-proximal, PAZAR, ReMap
- ARL14EP: DoRothEA, ENCODE-proximal, PAZAR
- SLC25A45: DoRothEA, ENCODE-proximal, PAZAR
- JCHAIN: ENCODE-distal
- HLA-DMB: ENCODE-distal
- PLCG2: DoRothEA, ENCODE-distal, PAZAR
- CDKN1A: CollecTRI, DoRothEA, ExTRI, NTNU.Curated, PAZAR, TRRUST; PMID 16867219, 21084835, 22371483
- STX10: ENCODE-proximal
- TNFAIP1: DoRothEA, ENCODE-proximal, PAZAR
- HDAC7: DoRothEA, ENCODE-proximal, PAZAR
- FKBP2: DoRothEA, ENCODE-proximal, PAZAR
- LRRC20: DoRothEA, ENCODE-proximal, HOCOMOCO, PAZAR
- NUDT1: ENCODE-distal
- RET: CollecTRI, DoRothEA, ExTRI, NTNU.Curated, PAZAR, TRRUST; PMID 22878616
- RNF4: DoRothEA, ENCODE-distal, PAZAR
- RAB3IL1: DoRothEA, ENCODE-distal, PAZAR
- SKP1: ENCODE-distal
- FBXO4: DoRothEA, ENCODE-proximal, PAZAR
- CD320: DoRothEA, ENCODE-proximal, PAZAR
- CTSH: DoRothEA, ENCODE-distal, PAZAR
- NME7: DoRothEA, ENCODE-proximal, PAZAR
- RUSC1 (RUN and SH3 domain containing 1): DoRothEA, ENCODE-proximal, HOCOMOCO, PAZAR
- NR1H3: DoRothEA, ENCODE-proximal, PAZAR
- C15orf62: ENCODE-proximal
- LY86: DoRothEA, ENCODE-distal, PAZAR
- PPP1R15B: DoRothEA, ENCODE-proximal, PAZAR
- ADAMTS16: DoRothEA, ENCODE-distal, PAZAR
- OXSR1: DoRothEA, ENCODE-proximal, PAZAR
- GSC: DoRothEA, ENCODE-distal, PAZAR
- PLEC: DoRothEA, ENCODE-proximal, PAZAR, ReMap
- CIRBP: DoRothEA, ENCODE-proximal, PAZAR
- JUNB: DoRothEA, ENCODE-proximal, PAZAR
- DAG1: DoRothEA, ENCODE-proximal, PAZAR
- TLR1: DoRothEA, ENCODE-distal, PAZAR
- PDCD6: DoRothEA, ENCODE-proximal, PAZAR
- STOM: DoRothEA, ENCODE-proximal, PAZAR
- UBASH3A: ENCODE-distal
- PTPN7: ENCODE-distal
- ESR1: CollecTRI, DoRothEA, ExTRI, FANTOM4, IntAct, NTNU.Curated, PAZAR, ReMap, RegNetwork, TRED, TRRUST; PMID 10497269, 11278455, 17875680, 19458056, 20629094, 24413532, 24639548, 7891714 and 1 more
- SERHL2: DoRothEA, ENCODE-distal, PAZAR
- SERPINB10: ENCODE-distal
- NR4A1: DoRothEA, ENCODE-proximal, PAZAR
- AVPI1: DoRothEA, ENCODE-proximal, PAZAR
- ANAPC2: DoRothEA, ENCODE-proximal, PAZAR
- RNF168 (ring finger protein 168): DoRothEA, ENCODE-proximal, PAZAR
- FCER2: DoRothEA, ENCODE-distal, PAZAR
- PLLP: DoRothEA, ENCODE-proximal, PAZAR
- THEM6: DoRothEA, ENCODE-proximal, PAZAR
- DPP3: DoRothEA, ENCODE-proximal, PAZAR
- KPNA1: DoRothEA, ENCODE-proximal, PAZAR
- PIM3: DoRothEA, ENCODE-proximal, PAZAR
- SERTAD3: DoRothEA, ENCODE-proximal, HOCOMOCO, PAZAR
- FADS1: DoRothEA, ENCODE-proximal, JASPAR, PAZAR
- GATA2 (GATA binding protein 2): DoRothEA, ENCODE-proximal, JASPAR, PAZAR
- ZNFX1: DoRothEA, ENCODE-proximal, PAZAR
- HMSD: ENCODE-distal
- LRRC61: ENCODE-distal
- FLOT1: ENCODE-proximal
- TMEM14A: DoRothEA, ENCODE-proximal, PAZAR
- GSDMB (gasdermin B): ENCODE-distal
- SACK1A (scaffolding CK1 anchoring protein A): DoRothEA, ENCODE-proximal, PAZAR
- USP20: DoRothEA, ENCODE-distal, PAZAR
- LAMA5: DoRothEA, ENCODE-proximal, PAZAR
- NDUFS6: DoRothEA, ENCODE-proximal, PAZAR
- CORO1A: DoRothEA, ENCODE-distal, PAZAR
- GFM2: DoRothEA, ENCODE-proximal, PAZAR
- AKR1A1: DoRothEA, ENCODE-proximal, PAZAR
- NDUFV3: DoRothEA, ENCODE-proximal, PAZAR
- SCAND1: DoRothEA, ENCODE-proximal, PAZAR
- IRAG2: ENCODE-distal
- SLC39A5: ENCODE-distal
- BIRC3: ENCODE-proximal
- KRT17: ENCODE-proximal
- CALCB: ENCODE-distal
- VPS26C (VPS26 endosomal protein sorting factor C): DoRothEA, ENCODE-proximal, PAZAR
- RARA: DoRothEA, ENCODE-proximal, PAZAR, ReMap
- TUBGCP2: DoRothEA, ENCODE-distal, PAZAR
- TNFRSF13C: ENCODE-distal
- DYNLT3 (dynein light chain Tctex-type 3): DoRothEA, ENCODE-proximal, PAZAR
- SSNA1: ENCODE-proximal
- RPS16: DoRothEA, ENCODE-proximal, PAZAR
- KRT18: ARACNe-GTEx, DoRothEA, ENCODE-proximal, PAZAR
- FNBP1: DoRothEA, ENCODE-distal, PAZAR
- JPH2 (junctophilin 2): DoRothEA, ENCODE-proximal, PAZAR
- CD226: ENCODE-distal
- TBC1D16: DoRothEA, ENCODE-distal, PAZAR
- FADS3: DoRothEA, ENCODE-distal, JASPAR, PAZAR
- SULT1E1: CollecTRI, DoRothEA, PAZAR, SIGNOR, TRRUST; PMID 17187826
- HECW2: DoRothEA, ENCODE-distal, PAZAR
- MCRIP2: ENCODE-proximal
- CRIP1 (cysteine rich protein 1): DoRothEA, ENCODE-proximal, PAZAR
- C3: ENCODE-proximal
- BBS4: DoRothEA, ENCODE-proximal, PAZAR
- PCDHB5: ENCODE-distal
- GOLIM4: DoRothEA, ENCODE-proximal, JASPAR, PAZAR
- JKAMP: DoRothEA, ENCODE-proximal, PAZAR
- ELF3: DoRothEA, ENCODE-proximal, PAZAR
- MYO16: DoRothEA, ENCODE-distal, PAZAR
- MGME1 (mitochondrial genome maintenance exonuclease 1): ENCODE-proximal
- TEAD1: DoRothEA, ENCODE-proximal, PAZAR, ReMap
- CTCFL (CCCTC-binding factor like): DoRothEA, ENCODE-distal, PAZAR
- NOTCH3: DoRothEA, ENCODE-distal, PAZAR
- SWT1 (SWT1 RNA endoribonuclease homolog): ENCODE-proximal
- SLC45A4: DoRothEA, ENCODE-proximal, PAZAR
- TECR: DoRothEA, ENCODE-proximal, PAZAR
- TAS1R3: ENCODE-proximal
- EBI3: DoRothEA, ENCODE-distal, PAZAR
- WDR74: DoRothEA, ENCODE-proximal, PAZAR
- MSLN: DoRothEA, ENCODE-proximal, JASPAR, PAZAR
- SPSB2: ENCODE-proximal
- LINC00482: DoRothEA, ENCODE-proximal, PAZAR
- IFT20: ENCODE-proximal
- PCYT1B: ENCODE-distal
- NSA2: ENCODE-proximal
- GCN1: DoRothEA, ENCODE-proximal, JASPAR, PAZAR
- MMP2: CollecTRI, DoRothEA, PAZAR, TRRUST; PMID 19853299
- HES1: DoRothEA, ENCODE-proximal, PAZAR
- LRPPRC: DoRothEA, ENCODE-distal, PAZAR
- HLA-DPB1: ENCODE-distal
- TMEM250: DoRothEA, ENCODE-proximal, PAZAR
- MS4A1: ENCODE-distal
- STARD4 (StAR related lipid transfer domain containing 4): DoRothEA, ENCODE-proximal, PAZAR
- UTS2B: ENCODE-proximal
- BLOC1S1: DoRothEA, ENCODE-proximal, PAZAR
- CD70: ENCODE-distal
- ORAI1: DoRothEA, ENCODE-proximal, PAZAR
- CFDP1: DoRothEA, ENCODE-proximal, PAZAR
- ZC4H2: ENCODE-distal
- TKFC: DoRothEA, ENCODE-distal, PAZAR
- MEIOB: DoRothEA, ENCODE-distal, PAZAR
- L3HYPDH: DoRothEA, ENCODE-proximal, PAZAR
- GCHFR (GTP cyclohydrolase I feedback regulator): ENCODE-proximal
- ZNF335 (zinc finger protein 335): DoRothEA, ENCODE-proximal, PAZAR
- PLAUR: DoRothEA, PAZAR; PMID 9988707
- DDX17 (DEAD-box helicase 17): DoRothEA, ENCODE-proximal, HOCOMOCO, PAZAR
- TAGLN2: DoRothEA, ENCODE-proximal, PAZAR
- NOP53: ENCODE-distal
- COL7A1: ARACNe-GTEx, DoRothEA, ENCODE-proximal, PAZAR
- MGAT1: DoRothEA, ENCODE-distal, PAZAR
- DYNLT4: DoRothEA, ENCODE-proximal, PAZAR
- SLC4A8: DoRothEA, ENCODE-distal, PAZAR
- BLZF1: DoRothEA, ENCODE-proximal, PAZAR
- SDC4: DoRothEA, ENCODE-proximal, PAZAR
- RFTN1: DoRothEA, ENCODE-distal, PAZAR, ReMap
- HEPH: ENCODE-distal
- SPI1: ENCODE-distal
- SAMSN1: ENCODE-distal
- SLC25A42: DoRothEA, ENCODE-proximal, PAZAR
- FYB1: DoRothEA, ENCODE-distal, PAZAR
- ALDOA (aldolase, fructose-bisphosphate A): DoRothEA, ENCODE-proximal, PAZAR
- DLG3: DoRothEA, ENCODE-proximal, PAZAR
- CEP57L1: DoRothEA, ENCODE-proximal, PAZAR
